ILKAP (Homo sapiens): relations recorded in HumanCyc
Pathway Commons derived these pairs by rule from the database's reactions. Any PMIDs belong to those reactions, and may not test the pair.

ILKAP catalyses a step that precedes the step catalysed by GALNT1 [PMID 7592619, 8690719]; GALNT10; GALNT11; GALNT12; GALNT13; GALNT14; GALNT15; GALNT16; GALNT17; GALNT18; GALNT2; GALNT3; GALNT4; GALNT5; GALNT6; GALNT7; GALNT8; GALNT9; GALNTL6; OGT [PMID 2137449]; SELENOO [PMID 30270044].